GMP biosynthesis via salvage pathway in Aeromonas hydrophila subsp. hydrophila (strain ATCC 7966 / DSM 30187 / BCRC 13018 / CCUG 14551 / JCM 1027 / KCTC 2358 / NCIMB 9240 / NCTC 8049)

Class: Purine metabolism

Sub-pathway: GMP from guanine
Step 1 of 1: Xanthine-guanine phosphoribosyltransferase, gene gpt (AHA_3424), UniProt A0KNR2, EC 2.4.2.-, 2.4.2.22
  guanine + 5-phospho-alpha-D-ribose 1-diphosphate => GMP + diphosphate [RHEA:25424]
  xanthine + 5-phospho-alpha-D-ribose 1-diphosphate => XMP + diphosphate [RHEA:10800]
  hypoxanthine + 5-phospho-alpha-D-ribose 1-diphosphate => IMP + diphosphate [RHEA:17973]
  Cofactors: Mg(2+)
  Location: Cell inner membrane; Peripheral membrane protein
  Function: Purine salvage pathway enzyme that catalyzes the transfer of the ribosyl-5-phosphate group from 5-phospho-alpha-D-ribose 1-diphosphate (PRPP) to the N9 position of the 6-oxopurines guanine and xanthine to form the corresponding ribonucleotides GMP (guanosine 5'-monophosphate) and XMP (xanthosine 5'-monophosphate), with the release of PPi. To a lesser extent, also acts on hypoxanthine.
  Evidence for the pathway: by sequence model
